A compound

[Properties]
- Formula: C10H13N4O10P
- Exact mass: 380.0369
- Mol weight: 380.20

The compound described above: Urate D-ribonucleotide
KEGG compound C03312

[Cross-references]
- PubChem: 6165
- ChEBI: 17145
- J-GLOBAL: J903.729B
